Tetrahydrofolate interconversion in Mycobacterium ulcerans (strain Agy99)

Class: One-carbon metabolism

Member: Bifunctional protein FolD, gene folD (MUL_1428), UniProt A0PNP3, EC 1.5.1.5, 3.5.4.9
  (6R)-5,10-methylene-5,6,7,8-tetrahydrofolate + NADP(+) = (6R)-5,10-methenyltetrahydrofolate + NADPH [RHEA:22812]
  (6R)-5,10-methenyltetrahydrofolate + H2O = (6R)-10-formyltetrahydrofolate + H(+) [RHEA:23700]
  Evidence for the pathway: by sequence model
